guanidinosuccinic acid
Mus musculus, Comparative Toxicogenomics Database, MeSH C001318

Effects on cell and tissue processes:
- [2-chloroethyl ethyl sulfide affects metabolic process] which results in increased abundance of guanidinosuccinic acid, in Plasma (PMID 34534560)
